# MRAP2
Type: protein
Organism: Homo sapiens
Identifier: Q96G30
Protein name: Melanocortin-2 receptor accessory protein 2

Targets:
1. MRAP2 up-regulates the activity of MC2R by binding. PMID 19329486
2. MRAP2 down-regulates the activity of MC1R by binding. PMID 19329486
3. MRAP2 down-regulates the activity of MC3R by binding. PMID 19329486
4. MRAP2 down-regulates the activity of MC4R by binding. PMID 19329486
5. MRAP2 down-regulates the activity of MC5R by binding. PMID 19329486